Pathway: L-arabinose degradation via L-ribulose
Organism: Thermotoga neapolitana (strain ATCC 49049 / DSM 4359 / NBRC 107923 / NS-E)

Class: Carbohydrate degradation

Sub-pathway: D-xylulose 5-phosphate from L-arabinose (bacterial route)
Step 1 of 3: L-arabinose isomerase, gene araA (CTN_0409), UniProt B9KC39, EC 5.3.1.4
  beta-L-arabinopyranose = L-ribulose [RHEA:14821]
  Cofactors: Mn(2+)
  Evidence for the pathway: by sequence model
